alpha-mannan degradation locus of Streptococcus pyogenes (PUL0574)
============================================================

Experimentally studied polysaccharide utilization locus (dbCAN-PUL).
Substrate: alpha-mannan
Direction: degradation
Organism: Streptococcus pyogenes
Genome: NC_002737.2, 1312429-1324390
Loci: spy_1593-spy_1604 
Evidence: enzyme activity assay
PMID: 16822234
CAZyme families: GH1,GH125,GH38,GH84
Paper: Functional analysis of a group A streptococcal glycoside hydrolase Spy1600 from family 84 reveals it is a beta-N-acetylglucosaminidase and not a hyaluronidase. 16822234, Biochem J. 2006 Oct 15;399(2):241-7. doi: 10.1042/BJ20060307.

Group A streptococcus (Streptococcus pyogenes) is the causative agent of severe invasive infections such as necrotizing fasciitis (the so-called 'flesh eating disease') and toxic-shock syndrome. Spy1600, a glycoside hydrolase from family 84 of the large superfamily of glycoside hydrolases, has been proposed to be a virulence factor. In the present study we show that Spy1600 has no activity toward galactosaminides or hyaluronan, but does remove beta-O-linked N-acetylglucosamine from mammalian glycoproteins--an observation consistent with the inclusion of eukaryotic O-glycoprotein 2-acetamido-2-deoxy-beta-D-glucopyranosidases within glycoside hydrolase family 84. Proton NMR studies, structure-reactivity studies for a series of fluorinated analogues and analysis of 1,2-dideoxy-2'-methyl-alpha-D-glucopyranoso-[2,1-d]-Delta2'-thiazoline as a competitive inhibitor reveals that Spy1600 uses a double-displacement mechanism involving substrate-assisted catalysis. Family 84 glycoside hydrolases are therefore comprised of both prokaryotic and eukaryotic beta-N-acetylglucosaminidases using a conserved catalytic mechanism involving substrate-assisted catalysis. Since these enzymes do not have detectable hyaluronidase activity, many family 84 glycoside hydrolases are most likely incorrectly annotated as hyaluronidases.

Genes in order:

SPY_RS06615, 1-927 (-): transporter, TC 3.A.1.1.29
SPY_RS06620, 937-1887 (-): transporter, TC 3.A.1.1.9
SPY_RS06625, 2083-2961 (+): ROK family protein
SPY_RS06630, 3572-5014 (-): CAZyme, GH1
SPY_RS06635, 5038-6732 (-): CAZyme, GH84
SPY_RS06640, 6783-7823 (-): transcription factor, GntR,DBD-SUPERFAMILY + 0037767
SPY_RS06645, 7956-9242 (+): CAZyme, GH125
SPY_RS06650, 9257-11962 (+): CAZyme, GH38